A compound

[Properties]
- Formula: C12H17NO7
- Exact mass: 287.1005
- Mol weight: 287.27

[Classification]
- Phytochemical compounds > Amino acid related compounds > Cyanogenic glucosides > Cyanogenic glucosides derived from nonprotein amino acid
- Glycosides > O-glycosides > Cyanogenic glycosides

This compound is Volkenin.
KEGG compound C08344

[Cross-references]
- CAS: 66575-40-4
- PubChem: 10541
- KNApSAcK: C00001459
- NIKKAJI: J976.270A
